Pathway figure: Associations between the autophagy pathway and MAPK signaling in to tumor tolerance against targeted therapies and chemotherapies
Paper: Molecular Mechanisms Underlying Autophagy-Mediated Treatment Resistance in Cancer. Cally J. Ho, et al. Cancers (Basel). 2019 Nov;11(11):1775. PMC6896088, F3
Possible Homo sapiens genes, matched automatically to the figure's text: ATF4, ATG5, ATG7, ASNS, ATF3
Possible Mus musculus genes, matched automatically to the figure's text: ras, Braf, ap, Apk, Atf4, Atg5, Atg7, Asns, Atf3

Caption: Associations between the autophagy pathway and MAPK signaling in to tumor tolerance against targeted therapies and chemotherapies. (a) Chemotherapeutic agents, like 5-fluorouracil, activate the p38 MAPK pathway in response to cellular stress, and thus promote cell survival in colorectal cancers. Pharmacological or genetic inhibition of p38 MAPK induces the autophagy pathway, and autophagy inhibition in p38 MAPK-deficient colorectal cancer cells potentiates the cytotoxic effects of chemotherapy []. To date, the relationship between autophagy regulation and the p38 MAPK remains poorly understood. (b) Crosstalk between the autophagy pathway and the ERK signaling arm of the MAPK pathway has been associated with resistance to B-RAF inhibitors (BRAFi) or MEK inhibitors (MEKi) in melanomas. BRAFi or MEKi-mediated inhibition of ERK1/2 signaling has been associated with the nuclear translocation of ERK2, and stabilization of the transcription factor, Activating Transcription Factor 4 (ATF4). This promotes the transcriptional upregulation of ATF4 target genes, like autophagy-related genes (ATGs) ATG5 and ATG7, and ER stress response genes, Asparagine synthetase 3 (ASN3), Cyclic AMP-dependent transcription factor (ATF3), and C/EBP-Homologous Protein (CHOP) [].
